# 2,5-diketocamphane 1,2-monooxygenase
EC 1.14.14.108
Class: Oxidoreductases > Acting on paired donors, with incorporation or reduction of molecular oxygen > With reduced flavin or flavoprotein as one donor, and incorporation of one atom of oxygen into the other donor
Systematic name: (+)-bornane-2,5-dione,FMNH2:oxygen oxidoreductase (1,2-lactonizing)
Also called: 2,5-diketocamphane lactonizing enzyme; ketolactonase I (ambiguous); 2,5-diketocamphane 1,2-monooxygenase oxygenating component; 2,5-DKCMO; camP (gene name); camphor 1,2-monooxygenase; camphor ketolactonase I

[Reaction]
  (+)-bornane-2,5-dione + FMNH2 + O2 = (+)-5-oxo-1,2-campholide + FMN + H2O

[Reactions in KEGG]
  (+)-Bornane-2,5-dione + Reduced FMN + Oxygen <=> 5-Oxo-1,2-campholide + FMN + H2O (R04102)

[Substrates]
  (+)-bornane-2,5-dione; FMNH2; O2

[Products]
  (+)-5-oxo-1,2-campholide; FMN; H2O

[Pathways]
  Pinene, camphor and geraniol degradation (map00907)
  Microbial metabolism in diverse environments (map01120)

[Comment]
  A Baeyer-Villiger monooxygenase isolated from camphor-grown strains of Pseudomonas putida and encoded on the cam plasmid. Involved in the degradation of (+)-camphor. Requires a dedicated NADH-FMN reductase [cf. EC 1.5.1.42, FMN reductase (NADH)] [1-3]. Can accept several bicyclic ketones including (+)- and (-)-camphor [6] and adamantanone [4]. The product spontaneously converts to [(1R)-2,2,3-trimethyl-5-oxocyclopent-3-enyl]acetate.

[Orthologs]
  2,5-diketocamphane 1,2-monooxygenase (camP, K21731)

[History]
  EC 1.14.14.108 created 1972 as EC 1.14.15.2, transferred 2012 to EC 1.14.13.162, transferred 2018 to EC 1.14.14.108

[References]
  CONRAD HE et al. MIXED FUNCTION OXIDATION. II. SEPARATION AND PROPERTIES OF THE ENZYMES CATALYZING CAMPHOR LACTONIZATION. J Biol Chem 240:495-503 (1965) PMID:14253460
  Yu CA and Gunsalus IC. Monoxygenases. VII. Camphor ketolactonase I and the role of three protein components. J Biol Chem 244:6149-52 (1969) PMID:4310834
  Taylor DG and Trudgill PW. Camphor revisited: studies of 2,5-diketocamphane 1,2-monooxygenase from Pseudomonas putida ATCC 17453. J Bacteriol 165:489-97 (1986) PMID:3944058
  Selifonov SA. Microbial oxidation of adamantanone by Pseudomonas putida carrying the camphor catabolic plasmid. Biochem Biophys Res Commun 186:1429-36 (1992) PMID:1510672
  Jones KH et al. Diketocamphane enantiomer-specific 'Baeyer-Villiger' monooxygenases from camphor-grown Pseudomonas putida ATCC 17453. J Gen Microbiol 139:797-805 (1993) PMID:8515237
  Kadow M et al. Recombinant expression and purification of the 2,5-diketocamphane 1,2-monooxygenase from the camphor metabolizing Pseudomonas putida strain NCIMB 10007. AMB Express 1:13 (2011) PMID:21906366
  Iwaki H et al. Camphor pathway redux: functional recombinant expression of 2,5- and 3,6-diketocamphane monooxygenases of Pseudomonas putida ATCC 17453 with their cognate flavin reductase catalyzing Baeyer-Villiger reactions. Appl Environ Microbiol 79:3282-93 (2013) PMID:23524667
